Trio family
Class: enzyme

Members:
kalirin RhoGEF kinase: KALRN (kalirin RhoGEF kinase)
obscurin, cytoskeletal calmodulin and titin-interacting RhoGEF: OBSCN (obscurin, cytoskeletal calmodulin and titin-interacting RhoGEF)
striated muscle enriched protein kinase: SPEG (striated muscle enriched protein kinase)
trio Rho guanine nucleotide exchange factor: TRIO (trio Rho guanine nucleotide exchange factor)